Curated chemical-gene interactions, Comparative Toxicogenomics Database
Organism: Rattus norvegicus

The compound results in decreased activity of protein:
- Slc19a1 (PMID 14612385)

The compound results in increased activity of protein:
- Tyms (PMID 187325)

Interactions in context:
- the compound inhibits the reaction [SLC19A1 protein affects the transport of Methotrexate] (PMID 14612385)

Compound: 5,6,7,8-tetrahydrofolic acid (MeSH C030371)
